Relations of Homo sapiens ADIPOR1 in Comparative Toxicogenomics Database, through Pathway Commons
Pathway Commons computed the links between genes from records about chemicals. Many just mean that two genes share a chemical or a treatment in the cited papers.

ADIPOR1 controls expression of ADIPOR2 [PMID 25945502]; COL3A1 [PMID 25945502].
ADIPOR1 has its expression controlled by ADIPOQ [PMID 25945502].
ADIPOR1 has its state changed by CYP17A1 [PMID 16702327, 23691032].
ADIPOR1 is affected by (-)-matairesinol; 25-hydroxycholesterol [PMID 16023994]; 9-cis-retinoic acid [PMID 16023994]; Arctiin; Arsenic [PMID 31864032]; CGP 52608 [PMID 28238834]; Clofop [PMID 16023994]; Rosiglitazone [PMID 15991021]; Sodium oleate [PMID 31454063]; benzo[a]pyrene [PMID 27901495]; cadmium atom [PMID 23369406]; ethyl methanesulfonate [PMID 23649840]; formaldehyde [PMID 23649840]; gramine; hexadecanoic acid [PMID 31454063]; hydralazine [PMID 17183730]; lead(0) [PMID 28903495]; methotrexate [PMID 17400583]; methyl methanesulfonate [PMID 23649840]; paraquat [PMID 25945502]; progesterone [PMID 29603059]; troglitazone [PMID 16023994]; urethane [PMID 28818685]; valproic acid [PMID 17183730, 29154799].
ADIPOR1 is in a complex with RORA.